Organism: Bos taurus
Type: enzyme
EC: 2.7.1.28, 2.7.1.29, 4.6.1.15
General function: Carbohydrate transport and metabolism
Specific function: Catalyzes both the phosphorylation of dihydroxyacetone and the splitting of ribonucleoside diphosphate-X compounds among which FAD is the best substrate

Associated metabolites
Riboflavin; Magnesium; Cobalt; FAD; Manganese; ADP; Dihydroxyacetone phosphate; Flavin Mononucleotide

Protein: Bifunctional ATP-dependent dihydroxyacetone kinase/FAD-AMP lyase (cyclizing) (gene DAK, UniProt Q58DK4, BMDBP00387)